One subsystem of Taffi2014 - Extension of metabolic reconstruction of Pseudomonas putida KT2440 with aerobic pathway of PCBs degradation (BioModels MODEL1407250000), a genome-scale metabolic model of Pseudomonas putida: 1 reaction and 1 gene.

1. L-allo-Threonine Aldolase, EC 4.1.2.5
   L-Allo-threonine <=> Acetaldehyde + Glycine  (cytoplasm)
   Genes: PP_0321
   Evidence: PMID 9464392

Subsystem: Glycine and Serine Metabolism